Relations of Homo sapiens MTURN in PhosphoSitePlus, through Pathway Commons

MTURN has its phosphorylation controlled by CHUK [PMID 28704656]; IKBKB [PMID 28704656].